Automatic matches of the figure's words to Homo sapiens gene names (unchecked): CRP, CCR2, NLRP3
Automatic matches of the figure's words to Mus musculus gene names (unchecked): Crp, Ccr2, Nlrp3

Caption: Numerous immune components are involved in the injured myocardium. The main components are represented here. Stressed cells initiate inflammatory secretory programs through the cytosolic DNA sensing cGAS-STING pathway. Dying cells release damage associated patterns (DAMPs) which act as potent signaling molecules. C-reactive protein (CRP), IgM, and other circulating factors permeate the injured heart. Tissue-resident macrophages proliferate and additional CCR2+ monocytes are recruited from circulation. Macrophages polarize between M1-like (inflammatory) and M2-like (reparative) phenotypes. Dendritic cells are potent activators of recruited T cells, which are major immune infiltrates. CD8+ cytotoxic and several effector T (Teff) cells signal with M1 macrophages and many other pro-inflammatory pathways. In contrast some Teff and regulatory T cells (Treg) infiltrate the heart and stimulate M2-like macrophages, ECM remodeling and overall heart repair. B cells produce many chemokines, cytokines, and autoantibodies. Natural killer (NK) cells are recruited and play a mainly reparative role. Many neutrophils are recruited where they stimulate M1-like macrophages and secrete pro-inflammatory cytokines. Eosinophils also infiltrate the heart and help stimulate tissue recovery. One of the major downstream targets of this inflammatory milieu are cardiac fibroblasts. Tissue-resident fibroblasts proliferate and activate and produce detrimental fibrosis.
Paper: Immune cells and Immunotherapy for Cardiac Injury and Repair. Joel G. Rurik, et al. Circ Res. ;128(11):1766-1779. PMC8171813, F1
Pathway figure: Immune cell involvement after cardiac injury
